MNXR203524: reaction in the MetaNetX namespace

Reaction: a cytidine in RNA + acetyl-CoA + ATP + H2O = an N(4)-acetylcytidine in RNA + ADP + CoA + phosphate
Not balanced or not checked.
Compounds:
- a cytidine in RNA (MNXM1091145; rheaG:15704)
- acetyl-CoA (MNXM1104266; chebi:57288), C23H34N7O17P3S, charge -4, SMILES CC(=O)SCCNC(=O)CCNC(=O)[C@H](O)C(C)(C)COP(=O)([O-])OP(=O)([O-])OC[C@H]1O[C@@H](N2C=NC3=C2N=CN=C3N)[C@H](O)[C@@H]1OP(=O)([O-])[O-]
- ATP (MNXM3; chebi:30616), C10H12N5O13P3, charge -4, SMILES NC1=NC=NC2=C1N=CN2[C@@H]1O[C@H](COP(=O)([O-])OP(=O)([O-])OP(=O)([O-])[O-])[C@@H](O)[C@H]1O
- H2O (WATER; mnx:WATER), H2O, charge 0, SMILES [H]O[H]
- an N(4)-acetylcytidine in RNA (MNXM1563500; rheaG:19834)
- ADP (MNXM40333; chebi:456216), C10H12N5O10P2, charge -3, SMILES NC1=NC=NC2=C1N=CN2[C@@H]1O[C@H](COP(=O)([O-])OP(=O)([O-])[O-])[C@@H](O)[C@H]1O
- CoA (MNXM727276; chebi:57287), C21H32N7O16P3S, charge -4, SMILES CC(C)(COP(=O)([O-])OP(=O)([O-])OC[C@H]1O[C@@H](N2C=NC3=C2N=CN=C3N)[C@H](O)[C@@H]1OP(=O)([O-])[O-])[C@@H](O)C(=O)NCCC(=O)NCCS
- phosphate (MNXM9; chebi:43474), HO4P, charge -2, SMILES [H]OP(=O)([O-])[O-]

The same reaction in each source database:
- Rhea 82211: a cytidine in RNA + acetyl-CoA + ATP + H2O = an N(4)-acetylcytidine in RNA + ADP + phosphate + CoA + H(+)
